Pathway figure: Polysaccharides modulate Lipopolysaccharide (LPS) and short-chain fatty acids (SCFAs) related signaling pathways in intestines
Paper: Polysaccharides: The Potential Prebiotics for Metabolic Associated Fatty Liver Disease (MAFLD). Qin Guo, et al. Nutrients. 2023 Sep;15(17). PMC10489936, F2
Text mining of the figure suggests these Homo sapiens genes: IRF6, NFKB1, FFAR3, FFAR2, PRKAA1, PRKAA2, PRKAB1, PRKAB2, PRKAG1, PRKAG2, PRKAG3, GCG, GLP1R, ZGLP1, PYY

Caption: Polysaccharides modulate Lipopolysaccharide (LPS) and short-chain fatty acids (SCFAs) related signaling pathways in intestines. Polysaccharide intervention attenuates the activation of the TLR4-NF-κB-tight junction protein signaling pathway located on the surface of epithelial cells, reducing the presence of LPS-producing bacteria within the intestines, decreasing LPS levels and reducing the entry of LPS into the bloodstream by reinforcing TJs. Polysaccharide intervention increases the production of SCFAs to activate GPR41 and GPR43 receptors, which further stimulate the release of GLP-1 and PYY by intestinal L cells, meanwhile, it could also bolster TJs and fortify the integrity of the intestinal barrier through AMPK-related signaling pathways, enhancing the population of Tregs while reducing B cells, macrophages and dendritic cells to reduce proinflammatory factors into the bloodstream. All of the above possible mechanisms are summarized from the current references. Abbreviations: LPS, Lipopolysaccharide; TLR4, Toll-like receptor 4; NF-κB, nuclear factor kappa-B; TJs, tight junctions; SCFAs, Short chain fatty acids; CAZymes, carbohydrate-activated enzymes; GPR41, G-protein-coupled receptor 41; GPR43, G-protein-coupled receptor 43; AMPK, AMP-activated protein kinase; GLP-1, glucagon-like peptide 1; PYY, peptide YY; Tregs, regulatory T cells. ↓, down-regulation after administration of polysaccharides; ↑, up-regulation after administration of polysaccharides
